a (6E,11E,13S,15R,16R)-3-acetyl-3,5,13,15,16-pentahydroxy-11-(2-methoxy-2-oxoethylidene)-8,8-dimethyl-9-oxoheptadec-6-enoyl-[BryB polyketide synthase] (cpd48457) in ModelSEED biochemistry

formula C38H61N3O19PR2S, charge -1; SMILES *[NH2+][C@@H](COP(=O)([O-])OCC(C)(C)[C@@H](O)C(=O)NCCC(=O)NCCSC(=O)CC(O)(CC(=O)[O-])C[C@H](O)/C=C/C(C)(C)C(=O)C/C(=C/C(=O)OC)C[C@H](O)C[C@@H](O)[C@@H](C)O)C(*)=O

MetaCyc 3-Ac-Heptadecenoyl-BryB-PKS

Formed in:
- H2O + an acetyl-[BryU acyl-carrier protein] + a (5S,6E,11E,13S,15R,16R)-5,13,15,16-tetrahydroxy-11-(2-methoxy-2-oxoethylidene)-8,8-dimethyl-3,9-dioxoheptadec-6-enoyl-[BryB polyketide synthase] <=> H+ + a (6E,11E,13S,15R,16R)-3-acetyl-3,5,13,15,16-pentahydroxy-11-(2-methoxy-2-oxoethylidene)-8,8-dimethyl-9-oxoheptadec-6-enoyl-[BryB polyketide synthase] + a holo [BryU acyl-carrier protein] (rxn58155)
Consumed in:
- a (6E,11E,13S,15R,16R)-3-acetyl-3,5,13,15,16-pentahydroxy-11-(2-methoxy-2-oxoethylidene)-8,8-dimethyl-9-oxoheptadec-6-enoyl-[BryB polyketide synthase] <=> H2O + a (6E,11E,13S,15R,16R)-3-acetyl-5,13,15,16-tetrahydroxy-11-(2-methoxy-2-oxoethylidene)-8,8-dimethyl-9-oxoheptadec-2,6-dienoyl-[BryB polyketide synthase] (rxn57542)